Pathway figure: Finding cannabinoids in hair does not prove cannabis consumption
Paper: Finding cannabinoids in hair does not prove cannabis consumption. Bjoern Moosmann, et al. Sci Rep. 2015;5:14906. PMC4595642, F1

Caption: Incorporation of ∆9-tetrahydrocannabinolic acid A (THCA-A), ∆9-tetrahydrocannabinol (THC), and its metabolite 11-nor-9-carboxy-THC (THC-COOH) into human hair can occur in the hair bulb via the bloodstream, by diffusion from sweat or sebum into the hair shaft, or by external contamination (e.g. contaminated fingers or side-stream smoke). The main metabolic pathway of THC and the molecular structures of the respective analytes are also given.
